Deleted entry
EC 3.1.4.33
Class: Hydrolases > Acting on ester bonds > Phosphoric-diester hydrolases

## Comment
Deleted entry: endodeoxyribonuclease (ATP-hydrolysing). See EC 3.1.21.3 type 1 site-specific deoxyribonuclease and EC 3.1.21.5 type III site-specific deoxyribonuclease

## History
EC 3.1.4.33 created 1972, deleted 1978
